DUSP4 (dual specificity phosphatase 4)
Signalling relations curated in SPIKE. Organism: Homo sapiens.

- Upstream: EGR1 activates (+) DUSP4 [Zhang 2001, PMID 11165042]
- Downstream: DUSP4 inhibits (-) ERK by dephosphorylation [Zhang 2001, PMID 11165042]
- Interacts with: MAPK14 (IP) [PMID 16189514]